Automatic matches of the figure's words to Homo sapiens gene names (unchecked): FADD, STAMBPL1, BAX, BID
Automatic matches of the figure's words to Mus musculus gene names (unchecked): Fadd, Stambpl1, Bax, Bid, oh

Caption: Natural-product-mediated multi-step regulation of the TRAIL-driven pathway.
Paper: Natural Product Mediated Regulation of Death Receptors and Intracellular Machinery: Fresh from the Pipeline about TRAIL-Mediated Signaling and Natural TRAIL Sensitizers. Durray Shahwar, et al. Int J Mol Sci. 2019 Apr;20(8):2010. PMC6515249, F3
Pathway figure: Natural-product-mediated multi-step regulation of the TRAIL-driven pathway
